Reaction: chenodeoxycholate:CoA ligase (AMP-forming)
KEGG reaction R08743

Equation:
Chenodeoxycholoyl-CoA + AMP + Diphosphate <=> Chenodeoxycholate + CoA + ATP

Compounds:
* ATP (C00002, C10H16N5O13P3)
* CoA (C00010, C21H36N7O16P3S)
* Diphosphate (C00013, H4P2O7)
* AMP (C00020, C10H14N5O7P)
* Chenodeoxycholate (C02528, C24H40O4)
* Chenodeoxycholoyl-CoA (C05337, C45H74N7O19P3S)

Substrate-product pairs:
* CoA / Chenodeoxycholoyl-CoA (RC00004)
* Chenodeoxycholate / Chenodeoxycholoyl-CoA (RC00014)

Pathways:
* Primary bile acid biosynthesis (map00120)
* Metabolic pathways (map01100)

Enzymes:
* cholate---CoA ligase (EC 6.2.1.7)

Orthologs:
* solute carrier family 27 (fatty acid transporter), member 5 (SLC27A5, FATP5, K08748): human SLC27A5

Cross-references:
* RHEA: 43767
